Pathway figure: The CD47-SIRPA Pathway in Cancer Immune Evasion and Potential Therapeutic Implications
Paper: The CD47-SIRPα Pathway in Cancer Immune Evasion and Potential Therapeutic Implications. Mark P. Chao, et al. Curr Opin Immunol. ;24(2):225-232. PMC3319521, F1
Automatic matches of the figure's words to Homo sapiens gene names (unchecked): SIRPA, CD47, CD4

Caption: Therapeutic targeting of the CD47-SIRPα pathway can cause elimination of cancer cells through multiple mechanisms. First, inhibition of the CD47-SIRPα interaction with a blocking anti-CD47 antibody, a blocking anti-SIRPα antibody, or a recombinant SIRPα protein (depicted here as a bivalent Fc-fusion protein) leads to phagocytic uptake of tumor cells by macrophages. Second, an anti-CD47 antibody can eliminate tumor cells through traditional antibody Fc-dependent mechanisms including NK cell-mediated ADCC and CDC. Third, anti-CD47 antibody may directly stimulate apoptosis of tumor cells through a caspase-independent mechanism. Fourth, anti-CD47 antibody may enable phagocytic uptake of tumor cells by DCs and subsequent antigen presentation to CD4 and CD8 T cells, thereby stimulating an anti-tumor adapative immune response. mAb=monoclonal antibody.
